isobutyryl-1-carnitine
Rattus norvegicus, Comparative Toxicogenomics Database, MeSH C020381

Effects on cell and tissue processes:
- [Acrylamide affects carnitine metabolic process] which results in decreased abundance of isobutyryl-1-carnitine, in Serum (PMID 29658313)
